# akr1

Organism: Schizosaccharomyces pombe
Source: Gene Ontology annotations (PomBase)

Targets (1):
- tht1 (SPAC13C5.03), nuclear membrane protein Tht1: target of protein-cysteine S-palmitoyltransferase activity, mutant phenotype, during or as part of protein targeting to membrane, PMID 36650056

Regulator gene: SPAC2F7.10, palmitoyltransferase Akr1
